# NFE2L2
Organism: Homo sapiens

Complexes listed under this subunit:
1. Keap1-Nrf2 complex: KEAP1 x2, NFE2L2 [Compleat, PDB; PMID 17903176; PDB:7k2e, PDB:6t7v, PDB:7k29, PDB:7k2c, PDB:5wfv, PDB:8ejr, PDB:8ejs, PDB:3zgc]